Regulator: TFB2M (transcription factor B2, mitochondrial)
Species: Homo sapiens
Database: CollecTRI2
Regulator class: candidate transcription cofactor
Content: signed links from curated resources and from text mining of abstracts (ExTRI2); counts in brackets are statements of an increase or a decrease

Activated targets (9):
- COX4I1 (cytochrome c oxidase subunit 4I1): ExTRI2; PMID 19439416
- GAPDH (glyceraldehyde-3-phosphate dehydrogenase): ExTRI2; PMID 33982328
- HK2 (hexokinase 2): ExTRI2; PMID 33982328
- IL6 (interleukin 6): ExTRI2 (2 up, 0 down); PMID 35577351
- LDHA (lactate dehydrogenase A): ExTRI2; PMID 33982328
- POLRMT (RNA polymerase mitochondrial): ExTRI2 (3 up, 0 down); PMID 27903899, 24393772, 21947009, 32635923
- SLC2A1 (solute carrier family 2 member 1): ExTRI2; PMID 33982328
- SYPL1 (synaptophysin like 1): ExTRI2 (2 up, 0 down); PMID 22454497, 20562347
- TFB1M (transcription factor B1, mitochondrial): ExTRI2; PMID 17557812

Repressed targets (1):
- PPARGC1A (PPARG coactivator 1 alpha): ExTRI2 (0 up, 2 down); PMID 33982328

Targets with no sign in the literature, given a positive sign by the database's default rules (1):
- ATP2A2 (ATPase sarcoplasmic/endoplasmic reticulum Ca2+ transporting 2): ExTRI2; PMID 21113058
